Relations of Homo sapiens EMD in Comparative Toxicogenomics Database, through Pathway Commons
Gene-to-gene relations here were derived automatically, often by joining two papers through a shared chemical. They need not mean that one gene acts on the other.

EMD has its expression controlled by FGF2 [PMID 37664457]; PPARA [PMID 19710929].
EMD has its state changed by AQP7 [PMID 11972053, 32406909]; AQP9 [PMID 11972053, 19341753, 32406909]; AS3MT [PMID 28537708, 32406909]; CTSL [PMID 23968587, 32406909]; GSTO1 [PMID 16930657, 32406909]; OGA; PNP [PMID 12928150, 19248796, 32406909]; SLCO1B1 [PMID 16479312, 32406909].
EMD is affected by (-)-epigallocatechin 3-gallate [PMID 22079256]; 1-chloro-2,4-dinitrobenzene [PMID 19527780]; Arsenic Trioxide [PMID 25258189]; Bisphenol B [PMID 34186270]; FR900359 [PMID 37730182]; N(alpha)-methyl-L-tryptophan [PMID 31054353]; Resveratrol [PMID 23557933]; acrolein [PMID 19527780]; arsenite(3-) [PMID 32406909]; benzo[a]pyrene [PMID 27901495]; bisphenol A [PMID 29275510, 30903817, 33221593, 34186270, 37567409]; butanal [PMID 26079696]; cadmium atom [PMID 35301059]; caffeine [PMID 35688186]; chromium(6+) [PMID 30690063]; coumarin [PMID 35688186]; coumestrol [PMID 19167446]; cyclosporin A [PMID 20106945, 25562108]; enzyme inhibitor [PMID 23301498]; ethanol [PMID 28986285, 30319688]; ivermectin [PMID 32959892]; methyl salicylate [PMID 19527780]; ozone [PMID 35430440]; pirinixic acid [PMID 19710929]; potassium chromate [PMID 22079256, 22714537].
EMD is affected by ribonucleotide; silicon dioxide [PMID 25895662]; temozolomide [PMID 31758290]; testosterone enanthate [PMID 17440010]; valproic acid [PMID 29154799].
EMD is in a complex with G3BP1 [PMID 17620012].